Olfr822 (MGI:MGI:3030656)
GO-CAM causal activity model. Organism: Mus musculus.

Annotated activities:
- Or6c69c acts causally upstream of or within G protein-coupled receptor signaling pathway [sequence alignment: PMID 14611657]
- Or6c69c acts causally upstream of or within sensory perception of smell [sequence alignment: PMID 14611657]
- Or6c69c has olfactory receptor activity [sequence alignment: PMID 14611657]
Other statements:
- Or6c69c (located in membrane) [sequence alignment: PMID 14611657]